Organism: Rattus norvegicus
Source: CORUM
Purification: affinity chromatography technologies;  two hybrid
Reference: PMID 11739747

Subunits (1):
- Psmc3ip (PSMC3 interacting protein): Homologous-pairing protein 2 homolog

Complex: GT198 homodimer complex
GT198 contains a leucine zipper required for its dimerization. As many nuclear receptors act as dimers on hormone response elements, the dimerization of GT198 might be important for the action on the DBD of nuclear receptors.
Functions: hormone-mediated signaling pathway; nucleus
